MNXR199125: secondary-alkyl amine:NADP+ oxidoreductase (deaminating)

Reaction: Secondary-alkyl amine + NADP(+) + H2O = NH4(+) + Ketone + NADPH
Mass and charge balanced.
EC numbers: 1.4.1.28 (secondary-alkyl amine dehydrogenase [NAD(P)(+)])

The same reaction in each source database:
- KEGG R13022 (secondary-alkyl amine:NADP+ oxidoreductase (deaminating)): Secondary-alkyl amine + NADP+ + H2O <=> Ketone + NADPH + Ammonia + H+
